MNXR186737: reaction in the MetaNetX namespace

Reaction: beta-D-galactosyl-(1->3)-[(2->6)-N-acetyl-alpha-neuraminyl]-(N-acetyl-D-galactosaminyl)-R + CMP = CMP-N-acetyl-beta-neuraminate + beta-D-Galactosyl-1,3-N-acetyl-D-galactosaminyl-R
Not balanced or not checked.
Compounds:
- beta-D-galactosyl-(1->3)-[(2->6)-N-acetyl-alpha-neuraminyl]-(N-acetyl-D-galactosaminyl)-R (MNXM103077; metacycM:CPD-16485), C25H40N2O19*, charge -1, SMILES [*]O[C@@H]1O[C@H](CO[C@]2(C(=O)[O-])C[C@H](O)[C@@H](NC(C)=O)[C@H]([C@H](O)[C@H](O)CO)O2)[C@H](O)[C@H](O[C@@H]2O[C@H](CO)[C@H](O)[C@H](O)[C@H]2O)[C@H]1NC(C)=O
- CMP (MNXM1103302; chebi:60377), C9H12N3O8P, charge -2, SMILES NC1=NC(=O)N([C@@H]2O[C@H](COP(=O)([O-])[O-])[C@@H](O)[C@H]2O)C=C1
- CMP-N-acetyl-beta-neuraminate (MNXM1103953; chebi:57812), C20H29N4O16P, charge -2, SMILES CC(=O)N[C@H]1[C@H]([C@H](O)[C@H](O)CO)O[C@](OP(=O)([O-])OC[C@H]2O[C@@H](N3C=CC(N)=NC3=O)[C@H](O)[C@@H]2O)(C(=O)[O-])C[C@@H]1O
- beta-D-Galactosyl-1,3-N-acetyl-D-galactosaminyl-R (MNXM730674; seedM:cpd12605), C14H24NO11*, charge 0, SMILES [*]O[C@H]1O[C@H](CO)[C@H](O)[C@H](O[C@@H]2O[C@H](CO)[C@H](O)[C@H](O)[C@H]2O)[C@H]1NC(C)=O
EC numbers: 2.4.99.3 (Transferred entry: 2.4.3.3)

The same reaction in each source database:
- ModelSEED rxn46193: CMP-N-acetylneuraminate + beta-D-Galactosyl-1,3-N-acetyl-D-galactosaminyl-R = CMP + H+ + beta-D-galactosyl-(1->3)-[(2->6)-N-acetyl-alpha-neuraminyl]-(N-acetyl-D-galactosaminyl)-R
